A compound

Properties
- Formula: C20H36O5
- Exact mass: 356.2563
- Mol weight: 356.50

Classification
- Compounds with biological roles > Lipids > Eicosanoids > Prostaglandins
- Lipids > FA  Fatty acyls > FA03 Eicosanoids > FA0301 Prostaglandins

Name of this compound: Prostaglandin F1alpha
KEGG compound C06475
Also called: (13E,15S)-9alpha,11alpha-9,11,15-Trihydroxyprost-13-en-1-oic acid

Cross-references
- CAS: 745-62-0
- PubChem: 8707
- ChEBI: 28852
- LIPIDMAPS: LMFA03010137
- NIKKAJI: J14.832F
